12S-HpEPE (cpd41703) in ModelSEED biochemistry

formula C20H29O4, charge -1; SMILES CC/C=C\C/C=C\C[C@@H](/C=C/C=C\C/C=C\CCCC(=O)[O-])OO; InChIKey HDMYXONNVAOHFR-UOLHMMFFSA-M

Synonyms: (12S)-hydroperoxy-(5Z,8Z,10E,14Z-17Z)-eicosapentaenoate; (12S)-hydroperoxy-(5Z,8Z,10E,14Z-17Z)-icosapentaenoate; (5Z,8Z,10E,12S,14Z-17Z)-12-hydroperoxyicosa-5,8,10,14,17-pentaenoate; (5Z,8Z,10E,12S,14Z-17Z)-12-hydroperoxyicosapentaenoate; 12(S)-HpEPE

MetaCyc CPD-26006; ChEBI 90772

Formed in:
- O2 + Eicosapentaenoic acid => 12S-HpEPE (rxn52678)
- H2O + 12(S)-HEPE => 2 GSH + 12S-HpEPE (rxn57711)